cadmium sulfate
Homo sapiens, Comparative Toxicogenomics Database, MeSH C037123

Cadmium sulfate results in increased expression of mRNA:
- ABL2, ANKRD1, ANXA1, BPI, CACYBP, DNAJB1, FTH1, FTL, GBE1, GCLC, GPRC5A, HERPUD1, HSP90AB1, HSPA14, HSPA5, HSPA6, IL1A, IL7R, KRT17, MAFG, ME1, MT1B, MT1E, MT1L, MT3, NDRG1, NEDD4, PLOD2, RXRG, SAT1, SLC38A1, SOD2, STIP1, TNPO1, UBB (PMID 12064557)
- AKAP12, ATF3, CALB1, CDKN1A, CSTF3, CXCL8, DOHH, ETV1, FKBP4, GRK5, HSPA8, HSPE1-MOB4, HSPH1, JUN, KRT14, LRIF1, MT1F, MXD1, NEDD4L, NR4A1, NXT2, RGS2, SRSF3, TXNRD1, UBC (PMID 21783983)
- FTO, METTL14, METTL16, METTL3, NFE2L2, WTAP, YTHDC1, YTHDF1, YTHDF2, YTHDF3 (PMID 35794303)
- FOS, MT2A (PMID 10362023)
- HMOX1, HSPA1A (PMID 17244614)
- SMC3, ZNF83 (PMID 18654764)
- ATXN2 (PMID 14676411)
- IL6 (PMID 22142850)

Cadmium sulfate results in decreased expression of mRNA:
- BHLHE40, CCN1, COG8, FEM1B, HERPUD1, ID1, IMMT, MYC, OGT, PPM1D, SGK1, UBTF (PMID 21783983)
- CDR1, CHCHD7, EPYC, HMGA2, KLRK1, MAT2A, NEK3, RBM15, RFX5, ST18 (PMID 12064557)

Cadmium sulfate results in increased expression of protein:
- METTL3, NFE2L2 (PMID 35794303)
- CXCL8 (PMID 22094458)
- HSP90AA1 (PMID 30051583)

Cadmium sulfate results in increased secretion of protein:
- CXCL8, IL6 (PMID 22094458)
- TNF (PMID 20600713)

Cadmium sulfate results in decreased expression of protein:
- HNRNPA1, MT1A (PMID 30051583)
- FTO (PMID 35794303)

Cadmium sulfate affects the expression of mRNA:
- MT1A, SLC39A8 (PMID 30051583)

Cadmium sulfate results in increased activity of protein:
- HSF1 (PMID 16460681)

Cadmium sulfate results in increased phosphorylation of protein:
- JUN (PMID 22094458)

Interactions in context:
- [cadmium sulfate co-treated with cobaltous chloride co-treated with lead chloride] results in increased expression of ACSL4 mRNA (PMID 18654764)
- [cadmium sulfate co-treated with cobaltous chloride co-treated with lead chloride] results in increased expression of ADK mRNA (PMID 18654764)
- [cadmium sulfate co-treated with cobaltous chloride co-treated with lead chloride] results in increased expression of AKR1B10 mRNA (PMID 18654764)
- [cadmium sulfate co-treated with cobaltous chloride co-treated with lead chloride] results in increased expression of AKR1C1 mRNA (PMID 18654764)
- [cadmium sulfate co-treated with cobaltous chloride co-treated with lead chloride] results in increased expression of AKR1C2 mRNA (PMID 18654764)
- [cadmium sulfate results in increased abundance of Cadmium] which results in decreased expression of ALKBH5 mRNA (PMID 39725363)
- [cadmium sulfate results in increased abundance of Cadmium] which results in decreased expression of ALKBH5 protein (PMID 39725363)
- [cadmium sulfate co-treated with cobaltous chloride co-treated with lead chloride] affects the expression of ATF4 mRNA (PMID 18654764)
- [cadmium sulfate results in increased abundance of Cadmium] which results in increased expression of BAX protein (PMID 39725363)
- entacapone inhibits the reaction [[cadmium sulfate results in increased abundance of Cadmium] which results in increased expression of BAX protein] (PMID 39725363)
- [entacapone co-treated with [cadmium sulfate results in increased abundance of Cadmium]] results in increased expression of BCL2 protein (PMID 39725363)
- [cadmium sulfate co-treated with cobaltous chloride co-treated with lead chloride] results in increased expression of BHLHE40 mRNA (PMID 18654764)
- [cadmium sulfate results in increased abundance of Cadmium] which results in increased cleavage of CASP3 protein (PMID 39725363)
- entacapone inhibits the reaction [[cadmium sulfate results in increased abundance of Cadmium] which results in increased cleavage of CASP3 protein] (PMID 39725363)
- [cadmium sulfate co-treated with cobaltous chloride co-treated with lead chloride] results in decreased expression of CCNA1 mRNA (PMID 18654764)
- [cadmium sulfate co-treated with cobaltous chloride co-treated with lead chloride] affects the expression of CREB1 mRNA (PMID 18654764)
- 2-(2-amino-3-methoxyphenyl)-4H-1-benzopyran-4-one inhibits the reaction [cadmium sulfate results in increased secretion of CXCL8 protein] (PMID 22094458)
- [Asian ginseng co-treated with U 0126] inhibits the reaction [[cadmium sulfate results in increased abundance of Cadmium] which results in increased expression of CXCL8 mRNA] (PMID 36090678)
- Asian ginseng inhibits the reaction [[cadmium sulfate results in increased abundance of Cadmium] which results in increased expression of CXCL8 mRNA] (PMID 36090678)
- [cadmium sulfate results in increased abundance of Cadmium] which results in increased expression of CXCL8 mRNA (PMID 36090678)
- Curcumin inhibits the reaction [cadmium sulfate results in increased expression of CXCL8 mRNA] (PMID 22142850)
- Curcumin inhibits the reaction [cadmium sulfate results in increased secretion of CXCL8 protein] (PMID 22142850)
- Cycloheximide inhibits the reaction [cadmium sulfate results in increased secretion of CXCL8 protein] (PMID 22094458)
- diphenyleneiodonium inhibits the reaction [cadmium sulfate results in increased secretion of CXCL8 protein] (PMID 22142850)
- MAPK1 mutant form inhibits the reaction [cadmium sulfate results in increased secretion of CXCL8 protein] (PMID 22094458)
- MAPK3 mutant form inhibits the reaction [cadmium sulfate results in increased secretion of CXCL8 protein] (PMID 22094458)
- SB 203580 inhibits the reaction [cadmium sulfate results in increased secretion of CXCL8 protein] (PMID 22094458)
- U 0126 inhibits the reaction [[cadmium sulfate results in increased abundance of Cadmium] which results in increased expression of CXCL8 mRNA] (PMID 36090678)
- U 0126 inhibits the reaction [cadmium sulfate results in increased expression of CXCL8 mRNA] (PMID 22094458)
- U 0126 inhibits the reaction [cadmium sulfate results in increased secretion of CXCL8 protein] (PMID 22094458, 22142850)
- [cadmium sulfate co-treated with cobaltous chloride co-treated with lead chloride] results in increased expression of EEA1 mRNA (PMID 18654764)
- [cadmium sulfate co-treated with cobaltous chloride co-treated with lead chloride] affects the expression of ELK1 mRNA (PMID 18654764)
- [cadmium sulfate co-treated with cobaltous chloride co-treated with lead chloride] results in increased expression of ERG28 mRNA (PMID 18654764)
- [cadmium sulfate co-treated with cobaltous chloride co-treated with lead chloride] results in increased expression of EXOC5 mRNA (PMID 18654764)
- [cadmium sulfate co-treated with cobaltous chloride co-treated with lead chloride] results in increased expression of F2R mRNA (PMID 18654764)
- [Asian ginseng co-treated with U 0126] inhibits the reaction [[cadmium sulfate results in increased abundance of Cadmium] which results in increased expression of FOS mRNA] (PMID 36090678)
- Asian ginseng inhibits the reaction [[cadmium sulfate results in increased abundance of Cadmium] which results in increased expression of FOS mRNA] (PMID 36090678)
- Asian ginseng inhibits the reaction [[cadmium sulfate results in increased abundance of Cadmium] which results in increased phosphorylation of FOS protein] (PMID 36090678)
- [cadmium sulfate results in increased abundance of Cadmium] which results in increased expression of FOS mRNA (PMID 36090678)
- [cadmium sulfate results in increased abundance of Cadmium] which results in increased phosphorylation of FOS protein (PMID 36090678)
- U 0126 inhibits the reaction [[cadmium sulfate results in increased abundance of Cadmium] which results in increased expression of FOS mRNA] (PMID 36090678)
- [cadmium sulfate results in increased abundance of Cadmium] which results in decreased expression of FTO mRNA (PMID 39725363)
- [cadmium sulfate results in increased abundance of Cadmium] which results in decreased expression of FTO protein (PMID 39725363)
- [cadmium sulfate co-treated with cobaltous chloride co-treated with lead chloride] results in decreased expression of GAS1 mRNA (PMID 18654764)
- [cadmium sulfate co-treated with cobaltous chloride co-treated with lead chloride] results in increased expression of GCLC mRNA (PMID 18654764)
- [cadmium sulfate results in increased abundance of Cadmium] which results in increased expression of GCLC protein (PMID 39725363)
- [cadmium sulfate co-treated with cobaltous chloride co-treated with lead chloride] results in increased expression of GM2A mRNA (PMID 18654764)
- [cadmium sulfate co-treated with cobaltous chloride co-treated with lead chloride] results in increased expression of GNA13 mRNA (PMID 18654764)
- [cadmium sulfate co-treated with cobaltous chloride co-treated with lead chloride] results in increased expression of GPNMB mRNA (PMID 18654764)
- [cadmium sulfate co-treated with cobaltous chloride co-treated with lead chloride] results in increased expression of GPX2 mRNA (PMID 18654764)
- [cadmium sulfate co-treated with cobaltous chloride co-treated with lead chloride] results in increased expression of HEG1 mRNA (PMID 18654764)
- [cadmium sulfate co-treated with cobaltous chloride co-treated with lead chloride] affects the expression of HIC1 mRNA (PMID 18654764)
- [cadmium sulfate co-treated with cobaltous chloride co-treated with lead chloride] results in increased expression of HMGCR mRNA (PMID 18654764)
- [cadmium sulfate co-treated with cobaltous chloride co-treated with lead chloride] results in increased expression of HMGCS1 mRNA (PMID 18654764)
- cadmium sulfate promotes the reaction [HSF1 protein binds to HMOX1 promoter] (PMID 17244614)
- [cadmium sulfate results in increased abundance of Cadmium] which results in increased expression of HMOX1 protein (PMID 39725363)
- entacapone inhibits the reaction [[cadmium sulfate results in increased abundance of Cadmium] which results in increased expression of HMOX1 protein] (PMID 39725363)
- [cadmium sulfate co-treated with cobaltous chloride co-treated with lead chloride] results in decreased expression of HNRNPD mRNA (PMID 18654764)
- cadmium sulfate promotes the reaction [HSF1 protein binds to HSPA1A enhancer] (PMID 16460681)
- cadmium sulfate promotes the reaction [HSF1 protein binds to HSPA1A promoter] (PMID 17244614)
- [cadmium sulfate co-treated with cobaltous chloride co-treated with lead chloride] results in decreased expression of IL13RA2 mRNA (PMID 18654764)
- 3-(4-methylphenylsulfonyl)-2-propenenitrile inhibits the reaction [cadmium sulfate results in increased secretion of IL6 protein] (PMID 22094458, 22142850)
- [Asian ginseng co-treated with U 0126] inhibits the reaction [[cadmium sulfate results in increased abundance of Cadmium] which results in increased expression of IL6 mRNA] (PMID 36090678)
- Asian ginseng inhibits the reaction [[cadmium sulfate results in increased abundance of Cadmium] which results in increased expression of IL6 mRNA] (PMID 36090678)
- [cadmium sulfate results in increased abundance of Cadmium] which results in increased expression of IL6 mRNA (PMID 36090678)
- Curcumin inhibits the reaction [cadmium sulfate results in increased expression of IL6 mRNA] (PMID 22142850)
- Curcumin inhibits the reaction [cadmium sulfate results in increased secretion of IL6 protein] (PMID 22142850)
- U 0126 inhibits the reaction [[cadmium sulfate results in increased abundance of Cadmium] which results in increased expression of IL6 mRNA] (PMID 36090678)
- [cadmium sulfate co-treated with cobaltous chloride co-treated with lead chloride] results in increased expression of INSIG1 mRNA (PMID 18654764)
- [Asian ginseng co-treated with U 0126] inhibits the reaction [[cadmium sulfate results in increased abundance of Cadmium] which results in increased expression of JUN mRNA] (PMID 36090678)
- Asian ginseng inhibits the reaction [[cadmium sulfate results in increased abundance of Cadmium] which results in increased expression of JUN mRNA] (PMID 36090678)
- Asian ginseng inhibits the reaction [[cadmium sulfate results in increased abundance of Cadmium] which results in increased phosphorylation of JUN protein] (PMID 36090678)
- [cadmium sulfate results in increased abundance of Cadmium] which results in increased expression of JUN mRNA (PMID 36090678)
- [cadmium sulfate results in increased abundance of Cadmium] which results in increased phosphorylation of JUN protein (PMID 36090678)
- U 0126 inhibits the reaction [[cadmium sulfate results in increased abundance of Cadmium] which results in increased expression of JUN mRNA] (PMID 36090678)
- [cadmium sulfate co-treated with cobaltous chloride co-treated with lead chloride] results in increased expression of KCNS3 mRNA (PMID 18654764)
- [cadmium sulfate co-treated with cobaltous chloride co-treated with lead chloride] results in increased expression of KLHL24 mRNA (PMID 18654764)
- [cadmium sulfate co-treated with cobaltous chloride co-treated with lead chloride] results in increased expression of KLHL7 mRNA (PMID 18654764)
- [cadmium sulfate co-treated with cobaltous chloride co-treated with lead chloride] results in decreased expression of LAMP3 mRNA (PMID 18654764)
- [cadmium sulfate co-treated with cobaltous chloride co-treated with lead chloride] results in increased expression of MALAT1 mRNA (PMID 18654764)
- Asian ginseng inhibits the reaction [[cadmium sulfate results in increased abundance of Cadmium] which results in increased phosphorylation of MAP2K4 protein] (PMID 36090678)
- [cadmium sulfate results in increased abundance of Cadmium] which results in increased phosphorylation of MAP2K4 protein (PMID 36090678)
- Asian ginseng inhibits the reaction [[cadmium sulfate results in increased abundance of Cadmium] which results in increased phosphorylation of MAPK1 protein] (PMID 36090678)
- [cadmium sulfate results in increased abundance of Cadmium] which results in increased phosphorylation of MAPK1 protein (PMID 36090678)
- cadmium sulfate results in increased phosphorylation of and results in increased activity of MAPK1 protein (PMID 22094458, 22142850)
- Curcumin inhibits the reaction [cadmium sulfate results in increased phosphorylation of and results in increased activity of MAPK1 protein] (PMID 22142850)
- diphenyleneiodonium inhibits the reaction [cadmium sulfate results in increased phosphorylation of and results in increased activity of MAPK1 protein] (PMID 22142850)
- U 0126 inhibits the reaction [cadmium sulfate results in increased phosphorylation of and results in increased activity of MAPK1 protein] (PMID 22094458)
- Asian ginseng inhibits the reaction [[cadmium sulfate results in increased abundance of Cadmium] which results in increased phosphorylation of MAPK3 protein] (PMID 36090678)
- [cadmium sulfate results in increased abundance of Cadmium] which results in increased phosphorylation of MAPK3 protein (PMID 36090678)
- cadmium sulfate results in increased phosphorylation of and results in increased activity of MAPK3 protein (PMID 22094458, 22142850)
- Curcumin inhibits the reaction [cadmium sulfate results in increased phosphorylation of and results in increased activity of MAPK3 protein] (PMID 22142850)
- diphenyleneiodonium inhibits the reaction [cadmium sulfate results in increased phosphorylation of and results in increased activity of MAPK3 protein] (PMID 22142850)
- U 0126 inhibits the reaction [cadmium sulfate results in increased phosphorylation of and results in increased activity of MAPK3 protein] (PMID 22094458)
- Asian ginseng inhibits the reaction [[cadmium sulfate results in increased abundance of Cadmium] which results in increased expression of MMP2 mRNA] (PMID 36090678)
- [cadmium sulfate results in increased abundance of Cadmium] which results in increased expression of MMP2 mRNA (PMID 36090678)
- [cadmium sulfate results in increased abundance of Cadmium] which results in increased expression of NFE2L2 protein (PMID 39725363)
- entacapone inhibits the reaction [[cadmium sulfate results in increased abundance of Cadmium] which results in increased expression of NFE2L2 protein] (PMID 39725363)
- [cadmium sulfate co-treated with cobaltous chloride co-treated with lead chloride] results in increased expression of PDE7A mRNA (PMID 18654764)
- [cadmium sulfate co-treated with cobaltous chloride co-treated with lead chloride] results in increased expression of PLA2G4A mRNA (PMID 18654764)
- [cadmium sulfate co-treated with cobaltous chloride co-treated with lead chloride] affects the expression of POU2F1 mRNA (PMID 18654764)
- [cadmium sulfate co-treated with cobaltous chloride co-treated with lead chloride] results in increased expression of PTGR1 mRNA (PMID 18654764)
- [cadmium sulfate co-treated with cobaltous chloride co-treated with lead chloride] results in increased expression of RGCC mRNA (PMID 18654764)
- [cadmium sulfate co-treated with cobaltous chloride co-treated with lead chloride] results in increased expression of RNASE4 mRNA (PMID 18654764)
- [cadmium sulfate co-treated with cobaltous chloride co-treated with lead chloride] results in increased expression of RUSC1-AS1 mRNA (PMID 18654764)
- [cadmium sulfate co-treated with cobaltous chloride co-treated with lead chloride] results in increased expression of SCAMP1 mRNA (PMID 18654764)
- [cadmium sulfate co-treated with cobaltous chloride co-treated with lead chloride] results in increased expression of SLC6A6 mRNA (PMID 18654764)
- [cadmium sulfate co-treated with cobaltous chloride co-treated with lead chloride] results in decreased expression of SNHG12 mRNA (PMID 18654764)
- [cadmium sulfate results in increased abundance of Cadmium] which results in decreased expression of SOD1 protein (PMID 39725363)
- entacapone inhibits the reaction [[cadmium sulfate results in increased abundance of Cadmium] which results in decreased expression of SOD1 protein] (PMID 39725363)
- [cadmium sulfate co-treated with cobaltous chloride co-treated with lead chloride] results in increased expression of SQLE mRNA (PMID 18654764)
- [cadmium sulfate co-treated with cobaltous chloride co-treated with lead chloride] affects the expression of SRF mRNA (PMID 18654764)
- [cadmium sulfate co-treated with cobaltous chloride co-treated with lead chloride] affects the expression of SRY mRNA (PMID 18654764)
- [cadmium sulfate co-treated with cobaltous chloride co-treated with lead chloride] results in increased expression of STK26 mRNA (PMID 18654764)
- [cadmium sulfate co-treated with cobaltous chloride co-treated with lead chloride] results in increased expression of TMEM97 mRNA (PMID 18654764)
- 4-(4-fluorophenyl)-2-(4-hydroxyphenyl)-5-(4-pyridyl)imidazole inhibits the reaction [cadmium sulfate results in increased secretion of TNF protein] (PMID 20600713)
- U 0126 inhibits the reaction [cadmium sulfate results in increased secretion of TNF protein] (PMID 20600713)
- [cadmium sulfate co-treated with cobaltous chloride co-treated with lead chloride] results in increased expression of TSPAN7 mRNA (PMID 18654764)
- [cadmium sulfate co-treated with cobaltous chloride co-treated with lead chloride] results in increased expression of TYMS mRNA (PMID 18654764)
- [cadmium sulfate co-treated with cobaltous chloride co-treated with lead chloride] results in increased expression of UGDH mRNA (PMID 18654764)
- [cadmium sulfate co-treated with cobaltous chloride co-treated with lead chloride] results in decreased expression of WNT4 mRNA (PMID 18654764)
- [cadmium sulfate results in increased abundance of Cadmium] which results in increased expression of YTHDC2 mRNA (PMID 39725363)
- [cadmium sulfate results in increased abundance of Cadmium] which results in increased expression of YTHDC2 protein (PMID 39725363)
- [cadmium sulfate co-treated with cobaltous chloride co-treated with lead chloride] affects the expression of YY1 mRNA (PMID 18654764)

Effects on cell and tissue processes:
- [cadmium sulfate results in increased abundance of Cadmium] which results in increased apoptotic process, in Bronchi, Epithelial Cells, Cell Line, Transformed (PMID 39725363)
- cadmium sulfate results in increased apoptotic process, in Kidney Tubules, Cell Line, Transformed (PMID 35794303)
- entacapone inhibits the reaction [[cadmium sulfate results in increased abundance of Cadmium] which results in increased apoptotic process], in Bronchi, Epithelial Cells, Cell Line, Transformed (PMID 39725363)
- Asian ginseng inhibits the reaction [[cadmium sulfate results in increased abundance of Cadmium] which results in decreased cellular metabolic process], in A549 Cells (PMID 36090678)
- cadmium sulfate affects cellular metabolic process, in Kidney Tubules, Cell Line, Transformed (PMID 35794303)
- [cadmium sulfate results in increased abundance of Cadmium] which results in decreased cellular metabolic process, in Bronchi, Epithelial Cells, Cell Line, Transformed (PMID 39725363)
- [cadmium sulfate results in increased abundance of Cadmium] which results in decreased cellular metabolic process, in A549 Cells (PMID 36090678)
- cadmium sulfate affects cellular metal ion homeostasis, in A549 Cells (PMID 30051583)
- [cadmium sulfate results in increased abundance of Cadmium] which results in increased detection of oxidative stress, in Bronchi, Epithelial Cells, Cell Line, Transformed (PMID 39725363)
- [[cadmium sulfate results in increased abundance of Cadmium] which results in increased detection of oxidative stress] which results in increased abundance of Malondialdehyde, in Bronchi, Epithelial Cells, Cell Line, Transformed (PMID 39725363)
- [[cadmium sulfate results in increased abundance of Cadmium] which results in increased detection of oxidative stress] which results in increased abundance of Reactive Oxygen Species, in Bronchi, Epithelial Cells, Cell Line, Transformed, Intracellular Space (PMID 39725363)
- cadmium sulfate results in increased detection of oxidative stress, in Kidney Tubules, Cell Line, Transformed (PMID 35794303)
- [cadmium sulfate results in increased detection of oxidative stress] which results in increased abundance of Malondialdehyde, in Kidney Tubules, Cell Line, Transformed (PMID 35794303)
- [cadmium sulfate results in increased detection of oxidative stress] which results in increased abundance of Reactive Oxygen Species, in Kidney Tubules, Cell Line, Transformed (PMID 35794303)
- entacapone inhibits the reaction [[[cadmium sulfate results in increased abundance of Cadmium] which results in increased detection of oxidative stress] which results in increased abundance of Malondialdehyde], in Bronchi, Epithelial Cells, Cell Line, Transformed (PMID 39725363)
- entacapone inhibits the reaction [[[cadmium sulfate results in increased abundance of Cadmium] which results in increased detection of oxidative stress] which results in increased abundance of Reactive Oxygen Species], in Bronchi, Epithelial Cells, Cell Line, Transformed, Intracellular Space (PMID 39725363)
- cadmium sulfate results in decreased glutathione peroxidase activity, in Kidney Tubules, Cell Line, Transformed (PMID 35794303)
- [cadmium sulfate results in increased abundance of Cadmium] which results in decreased mRNA methylation, in Bronchi, Epithelial Cells, Cell Line, Transformed (PMID 39725363)
- [[cadmium sulfate results in increased abundance of Cadmium] which results in decreased mRNA methylation] which results in decreased abundance of N-methyladenosine, in Bronchi, Epithelial Cells, Cell Line, Transformed (PMID 39725363)
- entacapone inhibits the reaction [[[cadmium sulfate results in increased abundance of Cadmium] which results in decreased mRNA methylation] which results in decreased abundance of N-methyladenosine], in Bronchi, Epithelial Cells, Cell Line, Transformed (PMID 39725363)
- cadmium sulfate results in increased positive regulation of cell death, in A549 Cells (PMID 30051583)
- cadmium sulfate affects positive regulation of cell differentiation, in HL-60 Cells (PMID 3180082)
- Asian ginseng inhibits the reaction [[[cadmium sulfate results in increased abundance of Cadmium] which results in increased reactive oxygen species metabolic process] which results in increased abundance of Reactive Oxygen Species], in A549 Cells (PMID 36090678)
- [cadmium sulfate results in increased abundance of Cadmium] which results in increased reactive oxygen species metabolic process, in A549 Cells (PMID 36090678)
- [[cadmium sulfate results in increased abundance of Cadmium] which results in increased reactive oxygen species metabolic process] which results in increased abundance of Reactive Oxygen Species, in A549 Cells (PMID 36090678)
- [cadmium sulfate results in increased reactive oxygen species metabolic process] which results in increased abundance of Reactive Oxygen Species, in Kidney Tubules, Cell Line, Transformed (PMID 35794303)
- cadmium sulfate results in decreased superoxide dismutase activity, in Kidney Tubules, Cell Line, Transformed (PMID 35794303)
- [cadmium sulfate results in increased abundance of Cadmium] which results in decreased superoxide dismutase activity, in Bronchi, Epithelial Cells, Cell Line, Transformed, Intracellular Space (PMID 39725363)
